Candidate Homo sapiens genes, from OCR of the figure and alias matching: IL10, APC, TAM, IFNE, RHOA, STAT2

Caption: TAM-dependent immunity. Schematic representation of the major cellular functions of TAM receptors in the regulation of immunity. TAM-signaling functions as a pleiotropic inhibitory pathway in charge of resolving inflammation by dampening the activation of innate cells as well as restoring tissue function through promotion of tissue repair and clearance of apoptotic cells. Viruses can mimic apoptotic cell death to usurp TAM-dependent inhibitory pathways for their benefit. In a cancer setting, tumor cells induce TAM signaling to: (i) dampen NK-cell based anti-tumoral responses; (ii) reduce innate cells-mediated inflammation and possibly increase the ratio of M2-to-M1 intratumoral macrophages; and (iii) to directly promote its own growth and metastasis. A possible role for TAM signaling inhibiting Natural Killer T (NKT) cells has been proposed but is not presented here (see main text). A simplified view of the as yet identified underlying molecular mechanisms regulating these bioactivities is presented. Arrows indicate activating interactions. Flat-ended lines indicate inhibitory interactions. Ub: Ubiquitin; HGF: hepatocyte growth factor; IFNs: type-1 interferons; IFNAR: type-1 interferon receptor; NFkB: Nuclear Factor kB; RhoA: Ras homolog gene family member A; STAT-1: Signal transducer and activator of transcription 1; Th2: Lymphocyte T helper 2; APC: Antigen-presenting cell; TLR: Toll-like receptor; SOCS1/3: Suppressor of cytokine signaling 1/3; NKG2D: natural-killer group 2 member D; Cbl-b: Casitas B-lineage lymphoma-b; M1: classical macrophages; M2: alternative macrophages; IL-10: Interleukin-10; M-CSF: macrophage colony-stimulating factors; TNF-α: Tumor necrosis factor alpha.
Paper: The Role of TAM Family Receptors in Immune Cell Function: Implications for Cancer Therapy. Magdalena Paolino, et al. Cancers (Basel). 2016 Oct;8(10):97. PMC5082387, F2
Pathway figure: TAM-dependent immunity
